A drug

## Properties
Formula: C18H23FN4O8
Exact mass: 441.1525
Mol weight: 442.40

## Efficacy
Diagnostic (prostate cancer)

## Targets
FOLH1 (PSMA)

## Pathways of the targets
Folate transport and metabolism (hsa04981)
Prostate cancer (hsa05215)

The drug described above: Piflufolastat F-18 (USAN)
KEGG drug D12132
Also called: Pylarify (TN); Pylclari (TN)

## Classification
Anatomical Therapeutic Chemical (ATC) classification > V VARIOUS > V09 DIAGNOSTIC RADIOPHARMACEUTICALS > V09I TUMOUR DETECTION > V09IX Other diagnostic radiopharmaceuticals for tumour detection > V09IX16 Piflufolastat (18F)
Target-based classification of drugs > Peptidases and inhibitors > Metallo peptidases > Family M28 > FOLH1 (PSMA)
New drug approvals in the USA [br08319.html] > New molecular entities and new therapeutic biological products
New drug approvals in Europe [br08329.html] > European public assessment reports (EPAR) authorised medicine
New drug approvals in the USA, Europe and Japan [br08328.html] > Approval dates by FDA, EMA and PMDA

## Comment
ATC code: V09IX16
Product: D12132<US>

## Cross-references
CAS: 1207181-29-0
PubChem: 497620545
